Organism: Pseudomonas aeruginosa PAO1
Location: Cytoplasmic Membrane
General function: high-affinity iron ion transmembrane transport
Specific function: electron carrier activity, heme binding, iron ion transmembrane transporter activity

Gene Ontology
Component: membrane; high-affinity iron permease complex
Function: electron carrier activity; heme binding; iron ion transmembrane transporter activity
Process: high-affinity iron ion transmembrane transport

Protein: hypothetical protein (PA5248)